Kinetic measurements of one enzymatic reaction
Mus musculus: enzyme, Slc16a1 (P53986). Source: The kinetics, substrate and inhibitor specificity of the lactate transporter of Ehrlich-Lettre tumour cells studied with the intracellular pH indicator BCECF (PMID 7818477).
  forward direction; tissue Ehrlich ascites tumor cell; rate const. 0.001017 ± 1.667e-05 s^-1, Vmax 0.0005017 ± 9.483e-05 M s^-1
Rattus norvegicus: enzyme, Slc16a1 (P53987). Source: The kinetics, substrate, and inhibitor specificity of the monocarboxylate (lactate) transporter of rat liver cells determined using the fluorescent intracellular pH indicator, 2',7'-bis(carboxyethyl)-5(6)-carboxyfluorescein (PMID 8557697).
  forward direction; tissue hepatocyte; rate law Michaelis-Menten; pH 7.4, 25 °C; Km(Formate) 0.126 to 0.163 M, Vmax 0.00066 ± 0.000365 M s^-1

Reaction: Formate <-> Formate (SABIO-RK)